SLC5A3 (Homo sapiens): relations recorded in Recon X
Pathway Commons derived these pairs by rule from the database's reactions. Any PMIDs belong to those reactions, and may not test the pair.

SLC5A3 catalyses a step that follows the step catalysed by AMY1A [PMID 385176, 890964, 1372904, 1415574, 7537337, 7789985 and 6 more]; AMY1B [PMID 385176, 890964, 1372904, 1415574, 7537337, 7789985 and 6 more]; AMY1C [PMID 385176, 890964, 1372904, 1415574, 7537337, 7789985 and 6 more]; AMY2A [PMID 385176, 890964, 1372904, 1415574, 7537337, 7789985 and 6 more]; AMY2B [PMID 385176, 890964, 1372904, 1415574, 7537337, 7789985 and 6 more]; ATP1A1 [PMID 1372904, 1415574, 2430951, 2477373, 2490366, 2559024 and 30 more]; ATP1A2 [PMID 1372904, 1415574, 2430951, 2477373, 2490366, 2559024 and 30 more]; ATP1A3 [PMID 1372904, 1415574, 2430951, 2477373, 2490366, 2559024 and 30 more]; ATP1A4 [PMID 1372904, 1415574, 2430951, 2477373, 2490366, 2559024 and 30 more]; ATP1B1 [PMID 1372904, 1415574, 2430951, 2477373, 2490366, 2559024 and 30 more]; ATP1B2 [PMID 1372904, 1415574, 2430951, 2477373, 2490366, 2559024 and 30 more]; ATP1B3 [PMID 1372904, 1415574, 2430951, 2477373, 2490366, 2559024 and 30 more]; ATP1B4 [PMID 1372904, 1415574, 2490366, 7537337, 7789985, 8063771 and 17 more]; CDIPT [PMID 1372904, 2425833, 7537337, 7789985, 12039040, 12133831 and 2 more]; CLTRN [PMID 1372904, 1415574, 2490366, 7537337, 7789985, 8063771 and 19 more]; FASN [PMID 1372904, 1415574, 3109378, 7537337, 7789985, 8282810 and 4 more]; GANC [PMID 1372904, 1415574, 7018580, 7537337, 7789985, 8282810 and 5 more]; GBA1 [PMID 1372904, 1415574, 7537337, 7789985, 8282810, 11133510 and 4 more]; IMPA1 [PMID 1372904, 1377913, 2906139, 7537337, 7789985, 9322233 and 4 more]; IMPA2 [PMID 1372904, 1377913, 2906139, 7537337, 7789985, 9322233 and 4 more]; LCT [PMID 1372904, 1415574, 5774109, 7537337, 7789985, 8282810 and 4 more]; LYZL1 [PMID 385176, 890964, 1372904, 1415574, 7537337, 7789985 and 6 more]; MGAM [PMID 1372904, 1415574, 1560017, 3143729, 7537337, 7789985 and 5 more]; PGGHG [PMID 1372904, 1415574, 7537337, 7789985, 8282810, 11133510 and 3 more]; PLD2 [PMID 1372904, 3135804, 7537337, 7789985, 12039040, 12133831 and 2 more].
SLC5A3 catalyses a step that follows the step catalysed by PYGB [PMID 1372904, 1415574, 3346228, 7537337, 7789985, 8282810 and 4 more]; PYGL [PMID 1372904, 1415574, 3346228, 7537337, 7789985, 8282810 and 4 more]; PYGM [PMID 1372904, 1415574, 3346228, 7537337, 7789985, 8282810 and 4 more]; RRM1 [PMID 1324004, 1372904, 1415574, 2206910, 2490366, 7537337 and 22 more]; RRM2 [PMID 1324004, 1372904, 1415574, 2206910, 2490366, 7537337 and 22 more]; RRM2B [PMID 1324004, 1372904, 1415574, 2206910, 2490366, 7537337 and 22 more]; SI [PMID 1372904, 1415574, 1560017, 3143729, 7537337, 7789985 and 5 more]; SLC10A2 [PMID 1372904, 1415574, 2490366, 6469982, 7537337, 7592981 and 20 more]; SLC12A1 [PMID 1372904, 1415574, 2490366, 7537337, 7629105, 7789985 and 19 more]; SLC12A3 [PMID 1372904, 1415574, 2490366, 7537337, 7789985, 8063771 and 18 more]; SLC13A1 [PMID 1372904, 1415574, 2490366, 7537337, 7789985, 8063771 and 16 more]; SLC13A2 [PMID 1372904, 1415574, 2490366, 7537337, 7789985, 8063771 and 18 more]; SLC13A3 [PMID 1372904, 1415574, 2490366, 7537337, 7789985, 8063771 and 16 more]; SLC13A4 [PMID 1372904, 1415574, 2490366, 7537337, 7789985, 8063771 and 16 more]; SLC13A5 [PMID 1372904, 1415574, 2490366, 7537337, 7789985, 8063771 and 18 more]; SLC17A1 [PMID 1372904, 1415574, 2490366, 7537337, 7789985, 8063771 and 18 more]; SLC17A2 [PMID 1372904, 1415574, 2490366, 7537337, 7789985, 8063771 and 18 more]; SLC17A3 [PMID 1372904, 1415574, 2490366, 7537337, 7789985, 8063771 and 18 more]; SLC17A4 [PMID 1372904, 1415574, 2490366, 7537337, 7789985, 8063771 and 18 more]; SLC1A1 [PMID 1372904, 1415574, 2490366, 7537337, 7789985, 8063771 and 15 more]; SLC1A2 [PMID 1372904, 1415574, 2490366, 7537337, 7789985, 8063771 and 15 more]; SLC1A4 [PMID 1372904, 1415574, 2490366, 7537337, 7789985, 8063771 and 17 more]; SLC1A5 [PMID 1372904, 1415574, 2490366, 7537337, 7789985, 8063771 and 15 more]; SLC1A6 [PMID 1372904, 1415574, 2490366, 7537337, 7789985, 8063771 and 15 more]; SLC1A7 [PMID 1372904, 1415574, 2490366, 7537337, 7789985, 8063771 and 15 more].
SLC5A3 catalyses a step that follows the step catalysed by SLC20A1 [PMID 1372904, 1415574, 2490366, 7537337, 7789985, 8063771 and 18 more]; SLC22A5 [PMID 1372904, 1415574, 2490366, 7537337, 7789985, 8063771 and 21 more]; SLC23A1 [PMID 1372904, 1415574, 2490366, 7537337, 7789985, 8063771 and 22 more]; SLC24A2 [PMID 1372904, 1415574, 2490366, 7537337, 7789985, 8063771 and 20 more]; SLC24A3 [PMID 1372904, 1415574, 2490366, 7537337, 7789985, 8063771 and 20 more]; SLC25A20 [PMID 1372904, 1415574, 2490366, 7537337, 7789985, 8063771 and 15 more]; SLC27A2 [PMID 1372904, 1415574, 2490366, 7537337, 7789985, 8063771 and 17 more]; SLC27A3 [PMID 1372904, 1415574, 2490366, 7537337, 7789985, 8063771 and 17 more]; SLC27A4 [PMID 1372904, 1415574, 2490366, 7537337, 7789985, 8063771 and 17 more]; SLC27A5 [PMID 1372904, 1415574, 2490366, 7537337, 7789985, 8063771 and 17 more]; SLC28A2 [PMID 1372904, 1415574, 2490366, 7537337, 7789985, 8063771 and 15 more]; SLC28A3 [PMID 1372904, 1415574, 2490366, 7537337, 7789985, 8063771 and 15 more]; SLC2A1 [PMID 1372904, 1415574, 1701966, 2182619, 2656669, 3103217 and 33 more]; SLC2A10 [PMID 1372904, 1415574, 1701966, 2182619, 2656669, 3103217 and 32 more]; SLC2A11 [PMID 1372904, 1415574, 1701966, 2182619, 2656669, 3103217 and 32 more]; SLC2A12 [PMID 1372904, 1415574, 1701966, 2182619, 2656669, 3103217 and 32 more]; SLC2A13 [PMID 1372904, 7537337, 7789985, 11500374, 12039040, 12133831 and 3 more]; SLC2A14 [PMID 1372904, 1415574, 1701966, 2182619, 2656669, 3103217 and 32 more]; SLC2A2 [PMID 1372904, 1415574, 1701966, 2182619, 2656669, 3103217 and 32 more]; SLC2A3 [PMID 1372904, 1415574, 1701966, 2182619, 2656669, 3103217 and 32 more]; SLC2A4 [PMID 1372904, 1415574, 1701966, 2182619, 2656669, 3103217 and 32 more]; SLC2A6 [PMID 1372904, 1415574, 1701966, 2182619, 2656669, 3103217 and 32 more]; SLC2A7 [PMID 1372904, 1415574, 1701966, 2182619, 2656669, 3103217 and 32 more]; SLC2A8 [PMID 1372904, 1415574, 1701966, 2182619, 2656669, 3103217 and 32 more]; SLC2A9 [PMID 1372904, 1415574, 1701966, 2182619, 2656669, 3103217 and 32 more].
SLC5A3 catalyses a step that follows the step catalysed by SLC34A2 [PMID 1372904, 1415574, 2490366, 7537337, 7789985, 8063771 and 18 more]; SLC34A3 [PMID 1372904, 1415574, 2490366, 7537337, 7789985, 8063771 and 18 more]; SLC38A1 [PMID 1348489, 1372904, 1376926, 1415574, 2490366, 7534987 and 29 more]; SLC38A2 [PMID 1348489, 1372904, 1415574, 2490366, 7534987, 7537337 and 27 more]; SLC38A3 [PMID 1372904, 1415574, 2490366, 7537337, 7789985, 8063771 and 17 more]; SLC38A4 [PMID 1348489, 1372904, 1376926, 1415574, 2490366, 7534987 and 29 more]; SLC38A5 [PMID 1372904, 1415574, 2490366, 7537337, 7789985, 8063771 and 17 more]; SLC3A1 [PMID 1372904, 1415574, 2490366, 7537337, 7789985, 8063771 and 15 more]; SLC3A2 [PMID 1348489, 1372904, 1376926, 1415574, 2490366, 7534987 and 29 more]; SLC4A10 [PMID 1372904, 1415574, 2490366, 7537337, 7789985, 8063771 and 15 more]; SLC4A7 [PMID 1372904, 1415574, 2490366, 7537337, 7789985, 8063771 and 26 more]; SLC4A8 [PMID 1372904, 1415574, 2490366, 7537337, 7789985, 8063771 and 15 more]; SLC5A1 [PMID 1372904, 1415574, 2490366, 7537337, 7789985, 8063771 and 16 more]; SLC5A10 [PMID 1372904, 1415574, 2490366, 7537337, 7789985, 8063771 and 14 more]; SLC5A11 [PMID 1372904, 1415574, 2490366, 7537337, 7789985, 8063771 and 14 more]; SLC5A12 [PMID 1372904, 1415574, 2490366, 7537337, 7789985, 8063771 and 14 more]; SLC5A2 [PMID 1372904, 1415574, 2490366, 7537337, 7789985, 8063771 and 14 more]; SLC5A5 [PMID 1372904, 1415574, 2490366, 7537337, 7789985, 8063771 and 14 more]; SLC5A7 [PMID 1372904, 1415574, 2490366, 7537337, 7789985, 8063771 and 17 more]; SLC5A9 [PMID 1372904, 1415574, 2490366, 7537337, 7789985, 8063771 and 15 more]; SLC6A1 [PMID 1372904, 1415574, 2490366, 7537337, 7789985, 8063771 and 15 more]; SLC6A11 [PMID 1372904, 1415574, 2490366, 7537337, 7789985, 8063771 and 15 more]; SLC6A12 [PMID 1372904, 1415574, 2490366, 7537337, 7789985, 8063771 and 15 more]; SLC6A13 [PMID 1372904, 1415574, 2490366, 7537337, 7789985, 8063771 and 15 more]; SLC6A14 [PMID 1348489, 1372904, 1376926, 1415574, 2490366, 7534987 and 32 more].
SLC5A3 catalyses a step that follows the step catalysed by SLC6A2 [PMID 1372904, 1415574, 2490366, 7537337, 7789985, 8063771 and 15 more]; SLC6A20 [PMID 1372904, 1415574, 2490366, 7537337, 7789985, 8063771 and 19 more]; SLC6A3 [PMID 1372904, 1415574, 2490366, 7537337, 7789985, 8063771 and 15 more]; SLC6A4 [PMID 1372904, 1415574, 2490366, 7537337, 7789985, 8063771 and 15 more]; SLC6A5 [PMID 1372904, 1415574, 2490366, 7537337, 7789985, 8063771 and 15 more]; SLC6A6 [PMID 1324004, 1372904, 1415574, 2206910, 2490366, 7537337 and 22 more]; SLC6A7 [PMID 1372904, 1415574, 2490366, 7537337, 7789985, 8063771 and 15 more]; SLC6A8 [PMID 1372904, 1415574, 2490366, 7537337, 7789985, 8063771 and 15 more]; SLC7A1 [PMID 1348489, 1372904, 1376926, 1415574, 2490366, 7534987 and 29 more]; SLC7A2 [PMID 1348489, 1372904, 1376926, 1415574, 2490366, 7534987 and 29 more]; SLC7A3 [PMID 1348489, 1372904, 1376926, 1415574, 2490366, 7534987 and 29 more]; SLC7A5 [PMID 1372904, 1415574, 2490366, 7537337, 7789985, 8063771 and 16 more]; SLC7A6 [PMID 1372904, 1415574, 2490366, 7537337, 7789985, 8063771 and 18 more]; SLC7A7 [PMID 1372904, 1415574, 2490366, 7537337, 7789985, 8063771 and 17 more]; SLC7A9 [PMID 1372904, 1415574, 2490366, 7537337, 7789985, 8063771 and 15 more]; SLC8A2 [PMID 1372904, 1415574, 2484986, 2490366, 7537337, 7789985 and 16 more]; SLC9A1 [PMID 1372904, 1415574, 2490366, 2536298, 2581505, 7537337 and 23 more]; SLC9A2 [PMID 1372904, 1415574, 2490366, 2536298, 2581505, 7537337 and 23 more]; SLC9A3 [PMID 1372904, 1415574, 2490366, 2536298, 2581505, 7537337 and 23 more]; SLC9A4 [PMID 1372904, 1415574, 2536298, 2581505, 7537337, 7631746 and 14 more]; SLC9A7 [PMID 1372904, 1415574, 2490366, 7537337, 7789985, 8063771 and 16 more]; SLC9A8 [PMID 1372904, 1415574, 2490366, 7537337, 7789985, 8063771 and 16 more]; TREH [PMID 1372904, 1415574, 7537337, 7789985, 8282810, 9427547 and 5 more].
SLC5A3 catalyses a step that precedes the step catalysed by ACO1 [PMID 1372904, 1415574, 7061426, 7150652, 7537337, 7789985 and 7 more]; ACO2 [PMID 1372904, 1415574, 7061426, 7150652, 7537337, 7789985 and 7 more]; ACSL1 [PMID 1372904, 1415574, 7061426, 7150652, 7537337, 7789985 and 7 more]; ACSL3 [PMID 1372904, 1415574, 7061426, 7150652, 7537337, 7789985 and 7 more]; ACSL4 [PMID 1372904, 1415574, 7061426, 7150652, 7537337, 7789985 and 7 more]; ACSL5 [PMID 1372904, 1415574, 7061426, 7150652, 7537337, 7789985 and 7 more]; AKR1A1 [PMID 1372904, 1415574, 7537337, 7789985, 8282810, 9823300 and 5 more]; AKR1B1 [PMID 1372904, 1415574, 7537337, 7789985, 8282810, 9823300 and 5 more]; AKR7A2 [PMID 1372904, 1415574, 7537337, 7789985, 8282810, 9823300 and 5 more]; AMY1A [PMID 385176, 890964, 1372904, 1415574, 7537337, 7789985 and 6 more]; AMY1B [PMID 385176, 890964, 1372904, 1415574, 7537337, 7789985 and 6 more]; AMY1C [PMID 385176, 890964, 1372904, 1415574, 7537337, 7789985 and 6 more]; AMY2A [PMID 385176, 890964, 1372904, 1415574, 7537337, 7789985 and 6 more]; AMY2B [PMID 385176, 890964, 1372904, 1415574, 7537337, 7789985 and 6 more]; ATP1A1 [PMID 1372904, 1415574, 2430951, 2477373, 2490366, 2559024 and 30 more]; ATP1A2 [PMID 1372904, 1415574, 2430951, 2477373, 2490366, 2559024 and 30 more]; ATP1A3 [PMID 1372904, 1415574, 2430951, 2477373, 2490366, 2559024 and 30 more]; ATP1A4 [PMID 1372904, 1415574, 2430951, 2477373, 2490366, 2559024 and 30 more]; ATP1B1 [PMID 1372904, 1415574, 2430951, 2477373, 2490366, 2559024 and 30 more]; ATP1B2 [PMID 1372904, 1415574, 2430951, 2477373, 2490366, 2559024 and 30 more]; ATP1B3 [PMID 1372904, 1415574, 2430951, 2477373, 2490366, 2559024 and 30 more]; ATP1B4 [PMID 1372904, 1415574, 2490366, 7537337, 7789985, 8063771 and 17 more]; CDIPT [PMID 1372904, 2425833, 7537337, 7789985, 8110188, 9407135 and 4 more]; CLTRN [PMID 1372904, 1415574, 2490366, 7537337, 7789985, 8063771 and 19 more]; FASN [PMID 1313850, 1372904, 1415574, 1992775, 3085711, 3109378 and 12 more].
SLC5A3 catalyses a step that precedes the step catalysed by HK1 [PMID 1372904, 1415574, 7537337, 7789985, 8282810, 11133510 and 3 more]; HK2 [PMID 1372904, 1415574, 7537337, 7789985, 8282810, 11133510 and 3 more]; HK3 [PMID 1372904, 1415574, 7537337, 7789985, 8282810, 11133510 and 3 more]; HKDC1 [PMID 1372904, 1415574, 7537337, 7789985, 8282810, 11133510 and 3 more]; LYZL1 [PMID 385176, 890964, 1372904, 1415574, 7537337, 7789985 and 6 more]; MIOX [PMID 1372904, 7537337, 7789985, 12039040, 12133831, 12748858 and 3 more]; PLD2 [PMID 1372904, 3135804, 7537337, 7789985, 12039040, 12133831 and 2 more]; RRM1 [PMID 1324004, 1372904, 1415574, 2206910, 2490366, 7537337 and 22 more]; RRM2 [PMID 1324004, 1372904, 1415574, 2206910, 2490366, 7537337 and 22 more]; RRM2B [PMID 1324004, 1372904, 1415574, 2206910, 2490366, 7537337 and 22 more]; SLC10A2 [PMID 1372904, 1415574, 2490366, 6469982, 7537337, 7592981 and 20 more]; SLC12A1 [PMID 1372904, 1415574, 2490366, 7537337, 7629105, 7789985 and 19 more]; SLC12A3 [PMID 1372904, 1415574, 2490366, 7537337, 7789985, 8063771 and 18 more]; SLC13A1 [PMID 1372904, 1415574, 2490366, 7537337, 7789985, 8063771 and 16 more]; SLC13A2 [PMID 1372904, 1415574, 2490366, 7537337, 7789985, 8063771 and 18 more]; SLC13A3 [PMID 1372904, 1415574, 2490366, 7537337, 7789985, 8063771 and 16 more]; SLC13A4 [PMID 1372904, 1415574, 2490366, 7537337, 7789985, 8063771 and 16 more]; SLC13A5 [PMID 1372904, 1415574, 2490366, 7537337, 7789985, 8063771 and 18 more]; SLC17A1 [PMID 1372904, 1415574, 7537337, 7789985, 8282810, 8815811 and 9 more]; SLC17A2 [PMID 1372904, 1415574, 7537337, 7789985, 8282810, 8815811 and 9 more]; SLC17A3 [PMID 1372904, 1415574, 7537337, 7789985, 8282810, 8815811 and 10 more]; SLC17A4 [PMID 1372904, 1415574, 7537337, 7789985, 8282810, 8815811 and 9 more]; SLC1A1 [PMID 1372904, 1415574, 2490366, 7537337, 7789985, 8063771 and 15 more]; SLC1A2 [PMID 1372904, 1415574, 2490366, 7537337, 7789985, 8063771 and 15 more]; SLC1A4 [PMID 1372904, 1415574, 2490366, 7537337, 7789985, 8063771 and 17 more].
SLC5A3 catalyses a step that precedes the step catalysed by SLC1A5 [PMID 1372904, 1415574, 2490366, 7537337, 7789985, 8063771 and 15 more]; SLC1A6 [PMID 1372904, 1415574, 2490366, 7537337, 7789985, 8063771 and 15 more]; SLC1A7 [PMID 1372904, 1415574, 2490366, 7537337, 7789985, 8063771 and 15 more]; SLC20A1 [PMID 1372904, 1415574, 7537337, 7789985, 8282810, 8815811 and 9 more]; SLC22A5 [PMID 1372904, 1415574, 2490366, 7537337, 7789985, 8063771 and 21 more]; SLC23A1 [PMID 1372904, 1415574, 2490366, 7537337, 7789985, 8063771 and 22 more]; SLC24A2 [PMID 1372904, 1415574, 2490366, 7537337, 7789985, 8063771 and 20 more]; SLC24A3 [PMID 1372904, 1415574, 2490366, 7537337, 7789985, 8063771 and 20 more]; SLC25A20 [PMID 1372904, 1415574, 2490366, 7537337, 7789985, 8063771 and 15 more]; SLC27A2 [PMID 1372904, 1415574, 2490366, 7061426, 7150652, 7537337 and 21 more]; SLC27A3 [PMID 1372904, 1415574, 2490366, 7537337, 7789985, 8063771 and 17 more]; SLC27A4 [PMID 1372904, 1415574, 2490366, 7537337, 7789985, 8063771 and 17 more]; SLC27A5 [PMID 1372904, 1415574, 2490366, 7537337, 7789985, 8063771 and 17 more]; SLC28A2 [PMID 1372904, 1415574, 2490366, 7537337, 7789985, 8063771 and 15 more]; SLC28A3 [PMID 1372904, 1415574, 2490366, 7537337, 7789985, 8063771 and 15 more]; SLC2A1 [PMID 1372904, 1415574, 1701966, 2182619, 2656669, 3103217 and 33 more]; SLC2A10 [PMID 1372904, 1415574, 1701966, 2182619, 2656669, 3103217 and 32 more]; SLC2A11 [PMID 1372904, 1415574, 1701966, 2182619, 2656669, 3103217 and 32 more]; SLC2A12 [PMID 1372904, 1415574, 1701966, 2182619, 2656669, 3103217 and 32 more]; SLC2A13 [PMID 1372904, 7537337, 7789985, 11500374, 12039040, 12133831 and 3 more]; SLC2A14 [PMID 1372904, 1415574, 1701966, 2182619, 2656669, 3103217 and 32 more]; SLC2A2 [PMID 1372904, 1415574, 1701966, 2182619, 2656669, 3103217 and 32 more]; SLC2A3 [PMID 1372904, 1415574, 1701966, 2182619, 2656669, 3103217 and 32 more]; SLC2A4 [PMID 1372904, 1415574, 1701966, 2182619, 2656669, 3103217 and 32 more]; SLC2A6 [PMID 1372904, 1415574, 1701966, 2182619, 2656669, 3103217 and 32 more].
SLC5A3 catalyses a step that precedes the step catalysed by SLC2A7 [PMID 1372904, 1415574, 1701966, 2182619, 2656669, 3103217 and 32 more]; SLC2A8 [PMID 1372904, 1415574, 1701966, 2182619, 2656669, 3103217 and 32 more]; SLC2A9 [PMID 1372904, 1415574, 1701966, 2182619, 2656669, 3103217 and 32 more]; SLC34A2 [PMID 1372904, 1415574, 7537337, 7789985, 8282810, 8815811 and 9 more]; SLC34A3 [PMID 1372904, 1415574, 7537337, 7789985, 8282810, 8815811 and 9 more]; SLC38A1 [PMID 1348489, 1372904, 1376926, 1415574, 2490366, 7534987 and 29 more]; SLC38A2 [PMID 1348489, 1372904, 1415574, 2490366, 7534987, 7537337 and 27 more]; SLC38A3 [PMID 1372904, 1415574, 2490366, 7537337, 7789985, 8063771 and 17 more]; SLC38A4 [PMID 1348489, 1372904, 1376926, 1415574, 2490366, 7534987 and 29 more]; SLC38A5 [PMID 1372904, 1415574, 2490366, 7537337, 7789985, 8063771 and 17 more]; SLC3A1 [PMID 1372904, 1415574, 2490366, 7537337, 7789985, 8063771 and 15 more]; SLC3A2 [PMID 1348489, 1372904, 1376926, 1415574, 2490366, 7534987 and 29 more]; SLC4A10 [PMID 1372904, 1415574, 2490366, 7537337, 7789985, 8063771 and 15 more]; SLC4A7 [PMID 1372904, 1415574, 2490366, 7537337, 7789985, 8063771 and 26 more]; SLC4A8 [PMID 1372904, 1415574, 2490366, 7537337, 7789985, 8063771 and 15 more]; SLC5A1 [PMID 1372904, 1415574, 2490366, 7537337, 7789985, 8063771 and 16 more]; SLC5A10 [PMID 1372904, 1415574, 2490366, 7537337, 7789985, 8063771 and 14 more]; SLC5A11 [PMID 1372904, 1415574, 2490366, 7537337, 7789985, 8063771 and 14 more]; SLC5A12 [PMID 1372904, 1415574, 2490366, 7537337, 7789985, 8063771 and 14 more]; SLC5A2 [PMID 1372904, 1415574, 2490366, 7537337, 7789985, 8063771 and 14 more]; SLC5A5 [PMID 1372904, 1415574, 2490366, 7537337, 7789985, 8063771 and 14 more]; SLC5A7 [PMID 1372904, 1415574, 2490366, 7537337, 7789985, 8063771 and 17 more]; SLC5A9 [PMID 1372904, 1415574, 2490366, 7537337, 7789985, 8063771 and 15 more]; SLC6A1 [PMID 1372904, 1415574, 2490366, 7537337, 7789985, 8063771 and 15 more]; SLC6A11 [PMID 1372904, 1415574, 2490366, 7537337, 7789985, 8063771 and 15 more].
SLC5A3 catalyses a step that precedes the step catalysed by SLC6A12 [PMID 1372904, 1415574, 2490366, 7537337, 7789985, 8063771 and 15 more]; SLC6A13 [PMID 1372904, 1415574, 2490366, 7537337, 7789985, 8063771 and 15 more]; SLC6A14 [PMID 1348489, 1372904, 1376926, 1415574, 2490366, 7534987 and 32 more]; SLC6A2 [PMID 1372904, 1415574, 2490366, 7537337, 7789985, 8063771 and 15 more]; SLC6A20 [PMID 1372904, 1415574, 2490366, 7537337, 7789985, 8063771 and 19 more]; SLC6A3 [PMID 1372904, 1415574, 2490366, 7537337, 7789985, 8063771 and 15 more]; SLC6A4 [PMID 1372904, 1415574, 2490366, 7537337, 7789985, 8063771 and 15 more]; SLC6A5 [PMID 1372904, 1415574, 2490366, 7537337, 7789985, 8063771 and 15 more]; SLC6A6 [PMID 1324004, 1372904, 1415574, 2206910, 2490366, 7537337 and 22 more]; SLC6A7 [PMID 1372904, 1415574, 2490366, 7537337, 7789985, 8063771 and 15 more]; SLC6A8 [PMID 1372904, 1415574, 2490366, 7537337, 7789985, 8063771 and 15 more]; SLC7A1 [PMID 1348489, 1372904, 1376926, 1415574, 2490366, 7534987 and 29 more]; SLC7A2 [PMID 1348489, 1372904, 1376926, 1415574, 2490366, 7534987 and 29 more]; SLC7A3 [PMID 1348489, 1372904, 1376926, 1415574, 2490366, 7534987 and 29 more]; SLC7A5 [PMID 1372904, 1415574, 2490366, 7537337, 7789985, 8063771 and 16 more]; SLC7A6 [PMID 1372904, 1415574, 2490366, 7537337, 7789985, 8063771 and 18 more]; SLC7A7 [PMID 1372904, 1415574, 2490366, 7537337, 7789985, 8063771 and 17 more]; SLC7A9 [PMID 1372904, 1415574, 7537337, 7789985, 8282810, 11133510 and 6 more]; SLC8A2 [PMID 1372904, 1415574, 2484986, 2490366, 7537337, 7789985 and 16 more]; SLC9A1 [PMID 1372904, 1415574, 2490366, 2536298, 2581505, 7537337 and 23 more]; SLC9A2 [PMID 1372904, 1415574, 2490366, 2536298, 2581505, 7537337 and 23 more]; SLC9A3 [PMID 1372904, 1415574, 2490366, 2536298, 2581505, 7537337 and 23 more]; SLC9A4 [PMID 1372904, 1415574, 2536298, 2581505, 7537337, 7631746 and 14 more]; SLC9A7 [PMID 1372904, 1415574, 2490366, 7537337, 7789985, 8063771 and 17 more]; SLC9A8 [PMID 1372904, 1415574, 2490366, 7537337, 7789985, 8063771 and 16 more].
SLC5A3 controls transport of the chemical D-glucopyranose [PMID 1372904, 1415574, 7537337, 7789985, 8282810, 11133510 and 3 more]; Sodium [PMID 1372904, 1415574, 2490366, 7537337, 7789985, 8063771 and 14 more]; myo-inositol [PMID 1372904, 7537337, 7789985, 12039040, 12133831, 12748858 and 1 more].